Reaction: H2O + Hyaluronate <-> N-Acetyl-beta-D-glucosamine + D-Glucuronate (SABIO-RK)

Streptococcus pyogenes phage: hyaluronoglucosaminidase (EC 3.2.1.35).
  - H2O + Hyaluronate => N-Acetyl-beta-D-glucosamine + D-Glucuronate; rate law Michaelis-Menten; pH 5, 37 °C; Km(Hyaluronate) 0.048 mg/ml, concentration(Hyaluronate) 0.1 mg/ml